MNXR193289: enoyl-[acyl-carrier-protein] reductase (NADPH, Si-specific)

Reaction: a (2E,10S)-10-methyldodec-2-enoyl-[acp] + H(+) + NADPH = a (10S)-10-methyldodecanoyl-[acp] + NADP(+)
Mass and charge balanced.
Compounds:
- a (2E,10S)-10-methyldodec-2-enoyl-[acp] (MNXM1133775; metacycM:10-Methyl-Dodec-2-enoyl-ACPs), C27H47N3O9PS*2, charge -1, SMILES [*]N[C@@H](COP(=O)([O-])OCC(C)(C)[C@@H](O)C(=O)NCCC(=O)NCCSC(=O)/C=C/CCCCCC[C@@H](C)CC)C([*])=O
- H(+) (MNXM1; mnx:PROTON), H, charge 1, SMILES [H+]
- NADPH (MNXM738702; chebi:57783), C21H26N7O17P3, charge -4, SMILES NC(=O)C1=CN([C@@H]2O[C@H](COP(=O)([O-])OP(=O)([O-])OC[C@H]3O[C@@H](N4C=NC5=C4N=CN=C5N)[C@H](OP(=O)([O-])[O-])[C@@H]3O)[C@@H](O)[C@H]2O)C=CC1
- a (10S)-10-methyldodecanoyl-[acp] (MNXM1133777; metacycM:10-Methyldodecanoyl-ACPs), C27H49N3O9PS*2, charge -1, SMILES [*]N[C@@H](COP(=O)([O-])OCC(C)(C)[C@@H](O)C(=O)NCCC(=O)NCCSC(=O)CCCCCCCC[C@@H](C)CC)C([*])=O
- NADP(+) (MNXM5; chebi:58349), C21H25N7O17P3, charge -3, SMILES NC(=O)C1=CC=C[N+]([C@@H]2O[C@H](COP(=O)([O-])OP(=O)([O-])OC[C@H]3O[C@@H](N4C=NC5=C4N=CN=C5N)[C@H](OP(=O)([O-])[O-])[C@@H]3O)[C@@H](O)[C@H]2O)=C1
EC numbers: 1.3.1.10 (enoyl-[acyl-carrier-protein] reductase (NADPH, Si-specific)); 1.3.1.104 (enoyl-[acyl-carrier-protein] reductase)

The same reaction in each source database:
- MetaCyc RXN-21642: a (10S)-10-methyldodecanoyl-[acp] + NADP+ <= a (2E,10S)-10-methyldodec-2-enoyl-[acp] + NADPH + H+
